Betalinc1 PMID:26944677
GO-CAM causal activity model. Organism: Mus musculus.

Steps, upstream to downstream:
1. activity of MGI:5784924 [PMID 26944677]
   is causally upstream of or within, positive effect (+) step 2 (gene expression) [PMID 26944677]
2. gene expression
   input: Nkx2-2 [PMID 26944677]
3. activity of MGI:5784924 [PMID 26944677]
   is causally upstream of or within response to glucose [PMID 26944677]
4. activity of MGI:5784924 [PMID 26944677]
   is causally upstream of or within, negative effect (-) insulin secretion [PMID 26944677]
5. activity of MGI:5784924 [PMID 26944677]
   is causally upstream of or within insulin metabolic process [PMID 26944677]
6. activity of MGI:5784924 [PMID 26944677]
   is causally upstream of or within, positive effect (+) homeostasis of number of cells within a tissue [PMID 26944677] (type B pancreatic cells)
7. activity of MGI:5784924 [PMID 26944677]
   is causally upstream of or within glucose homeostasis [PMID 26944677]
8. activity of MGI:5784924 [PMID 26944677]
   is causally upstream of or within type B pancreatic cell development [PMID 26944677]
9. activity of MGI:5784924 [PMID 26944677]
   is causally upstream of or within, negative effect (-) homeostasis of number of cells within a tissue [PMID 26944677]
Other statements:
- MGI:5784924 (located in nucleus) [PMID 26944677]

Gene products: MGI:5784924, Nkx2-2